PNMA6A (paraneoplastic antigen like 6A)
Signalling relations curated in SPIKE. Organism: Homo sapiens.

- Interacts with: PNMA1 (Y2H) [PMID 16169070, 17145710]